C1x-C1y:*-O1a:C1x+C1y-C1x+C1y; C1x-C1y:*-O1a:C1x+C5x-C1x+C1y; C1y-C1y:*-*:C1x+C5x+N1y-C1y+C1y+N1y; C5x-C1y:*-*:C1x+C1y+O5x-C1y+C1y+O1a
KEGG reaction class RC02251 (atom-type changes at the reaction centre, the different atoms and the matched atoms)

Substrate-product pairs:
Swainsonine / 1-Indolizidinone

Reactions:
1-Indolizidinone <=> Swainsonine (R08416)

Pathways:
Tropane, piperidine and pyridine alkaloid biosynthesis (rn00960)
